Organisms with evidence: Homo sapiens, Coleus scutellarioides, Escherichia coli str. K-12 substr. MG1655, Melissa officinalis
Source: MetaCyc

Reactions in order:
1. L-tyrosine + a 5,6,7,8-tetrahydropteridine + oxygen => L-dopa + a 4a-hydroxytetrahydropteridine (EC 1.14.16.2)
   enzyme: tyrosine 3-monooxygenase, gene not recorded (protein tyrosine hydroxylase subunit); cofactors: Fe2+; activated by Fe2+, a tetrahydrobiopterin (allosteric); inhibited by Co2+ (competitive), α-methyl-tyrosine (competitive), a catecholamine (competitive), Ni2+ (competitive), Zn2+ (competitive)
   enzyme: tyrosine 3-monooxygenase, gene not recorded; activated by Fe2+, Mn2+; inhibited by tropolone, Cu2+, Zn2+
   enzyme: tyrosine 3-monooxygenase [Homo sapiens], encoded by TH
2. L-dopa + 2-oxoglutarate <=> 3-(3,4-dihydroxyphenyl)pyruvate + L-glutamate (EC 2.6.1.49)
   enzyme: 3,4-dihydroxyphenylalanine transaminase, gene not recorded
3. 3-(3,4-dihydroxyphenyl)pyruvate + NAD(P)H + H+ => (R)-3-(3,4-dihydroxyphenyl)lactate + NAD(P)+ (EC 1.1.1.237)
   enzyme: R(+)-3,4-dihydroxyphenyllactate:NADP+ oxidoreductase [Solenostemon scutellarioides], encoded by HPPR (Q65CJ7); inhibited by pyruvate (competitive), rosmarinate (competitive), (E)-4-coumaroyl-CoA
   enzyme: hydroxyphenyllactate dehydrogenase [Escherichia coli], encoded by hcxB (b0801); located in cytosol
4. (R)-3-(3,4-dihydroxyphenyl)lactate + (E)-caffeoyl-CoA => rosmarinate + coenzyme A (EC 2.3.1.140)
   enzyme: caffeoyl-CoA:R(+)-3,4-dihydroxyphenyllactate 2'-O-caffeoyl-transferase, gene not recorded (protein rosmarinic acid synthase); inhibited by R(-)-3,4-dihydroxyphenyllactate, coenzyme A (noncompetitive), rosmarinate, p-hydroxymercuribenzoate
   enzyme: rosmarinic acid synthase, gene not recorded
   enzyme: caffeoyl-CoA:R(+)-3,4-dihydroxyphenyllactate 2'-O-caffeoyl-transferase [Melissa officinalis], encoded by RAS

Genes (4): TH, HPPR, hcxB, RAS

The pathway described above is: rosmarinic acid biosynthesis II

Identifier: PWY-5049
Pathway class: Rosmarinate Biosynthesis
Part of: superpathway of rosmarinic acid biosynthesis
Expected taxonomic range: Tracheophyta
